The synthetic pathway for development of the hyperbranched polymer based theranostic nanomedicine incorporating either A8 (HBP/A8/DOX) or A13 (HBP/A13/DOX)
In vivo therapeutic evaluation of polymeric nanomedicines: effect of different targeting peptides on therapeutic efficacy against breast cancer. Yongmei Zhao, et al. Nanotheranostics. 2018;2(4):360-370. PMC6170333, F1

Possible Homo sapiens genes, matched automatically to the figure's text: BOC, AN, HBP1
